YNCE0026W (SGD:S000006754)
Organism: Saccharomyces cerevisiae S288C
Type: Gene Ontology causal activity model

Annotated activities:
- YNCE0026W acts in translational elongation [curator inference: PMID 9023104]
- YNCE0026W has triplet codon-amino acid adaptor activity [match to sequence model: PMID 9023104]
Other statements:
- YNCE0026W (located in cytosol) [curator inference: PMID 9023104]